yidHGF
Escherichia coli K-12 MG1655, RegulonDB 14.5

Location: 3855114-3856307, reverse strand
Promoter sequences: the transcription start is the capital letter

Genes in order:
1. yidH (b3676): DUF202 domain-containing inner membrane protein YidH
2. yidG (b3675): inner membrane protein YidG
3. yidF (b3674): uncharacterized protein YidF

Transcription units:
- yidH, yidG, yidF. Weak evidence.
